Organism: Homo sapiens
Location: Cell membrane; Single-pass type I membrane protein
General function: Involved in calcium ion binding
Specific function: Cadherins are calcium dependent cell adhesion proteins. They preferentially interact with themselves in a homophilic manner in connecting cells; cadherins may thus contribute to the sorting of heterogeneous cell types. PB-cadherins may have a role in the morphological organization of pituitary gland and brain tissues
Domains: Cadherin (PF00028), Cadherin_C (PF01049)

Associated metabolites
Calcium

Gene Ontology
Component: cell part; membrane; plasma membrane
Function: ion binding; cation binding; metal ion binding; binding; calcium ion binding
Process: cellular process; cell adhesion; cell-cell adhesion; homophilic cell adhesion

References
PMID 15489334, PMID 11780052

Protein: Cadherin-22 (gene CDH22, UniProt Q9UJ99, HMDBP07513, locus 20q13.1); also called PB-cadherin, Pituitary and brain cadherin